2-mercaptomethylbenzimidazole
Rattus norvegicus, Comparative Toxicogenomics Database, MeSH C406304

2-mercaptomethylbenzimidazole results in increased expression of protein:
- Cyp1a1 (PMID 14742684)

Interactions in context:
- 2-mercaptomethylbenzimidazole binds to and results in increased activity of AHR protein (PMID 14742684)
- 2-mercaptomethylbenzimidazole inhibits the reaction [Tetrachlorodibenzodioxin binds to AHR protein] (PMID 14742684)
- AHR protein promotes the reaction [2-mercaptomethylbenzimidazole results in increased expression of CYP1A1 protein] (PMID 14742684)
